Candidate Homo sapiens genes, from OCR of the figure and alias matching: APRT, MFAP1, GCG, GLP1R, ZGLP1, PRKAA1, PRKAA2, PRKAB1, PRKAB2, PRKAG1, PRKAG2, PRKAG3, PYY

Caption: Schematic representation of the metabolic pathway of complex polysaccharides. Complex polysaccharides lacking polysaccharide hydrolases are metabolized by anaerobic bacteria in the digestive tract, leading to the production of SCFAs, which subsequently influence various hormones (GLP-1, PYY, etc.) and ultimately regulate blood sugar levels through complex physiological mechanisms. [In this figure, a downward arrow (↓) indicates a decrease, and an upward arrow (↑) indicates an increase.]
Paper: Role of curcumin in altering gut microbiota for anti-obesity and anti-hyperlipidemic effects. Jingxi Feng, et al. Front Microbiol. 2025;16(NA). PMC12406307, F2
Pathway figure: Metabolic pathway of complex polysaccharides
